Participants:
- 4-methylphenol [p-cresol]: CHEBI:17847; formula C7H8O, charge 0; SMILES Cc1ccc(O)cc1
- NADH [NADH(2−)]: CHEBI:57945; formula C21H27N7O14P2, charge -2; SMILES NC(=O)C1=CN([C@@H]2O[C@H](COP(=O)([O-])OP(=O)([O-])OC[C@H]3O[C@@H](n4cnc5c(N)ncnc54)[C@H](O)[C@@H]3O)[C@@H](O)[C@H]2O)C=CC1
- O2 [dioxygen]: CHEBI:15379; formula O2, charge 0; SMILES O=O
- H(+) [hydron]: CHEBI:15378; formula H, charge 1; SMILES [H+]
- 4-methylcatechol: CHEBI:17254; formula C7H8O2, charge 0; SMILES Cc1ccc(O)c(O)c1
- NAD(+) [NAD(1−)]: CHEBI:57540; formula C21H26N7O14P2, charge -1; SMILES NC(=O)c1ccc[n+]([C@@H]2O[C@H](COP(=O)([O-])OP(=O)([O-])OC[C@H]3O[C@@H](n4cnc5c(N)ncnc54)[C@H](O)[C@@H]3O)[C@@H](O)[C@H]2O)c1
- H2O [water]: CHEBI:15377; formula H2O, charge 0; SMILES O
Status: approved, chemically balanced.

Literature: PMID:15126473

These participants make up RHEA:87527: 4-methylphenol + NADH + O2 + H(+) = 4-methylcatechol + NAD(+) + H2O
